MNXR115953: reaction in the MetaNetX namespace

Reaction: a reduced two electron carrier (MNXM36) + sulfate (MNXM58) + S-Glutathionyl-L-cysteine (MNXM5925) = glutathione (MNXM490899) + S-sulfo-L-cysteine (MNXM732924) + Acceptor (MNXM8975) + H2O (WATER)
Not balanced or not checked.

The same reaction in each source database:
- MetaCyc GSCYSSYN-RXN: S-sulfo-L-cysteine + glutathione + H2O + an oxidized electron carrier = (glutathion-S-yl)-L-cysteine + sulfate + H+ + a reduced two electron carrier
- ModelSEED rxn41332: H2O + GSH + L-Selenocysteine + Acceptor = Sulfate + H+ + S-Glutathionyl-L-cysteine + Donor-H2
